Diisotetradecanoylphosphatidylglycerol (cpd15724) in ModelSEED biochemistry

formula C34H66O10P, charge -1, mass 665.0

Formed in:
- H2O + Diisotetradecanoylphosphatidylglycerophosphate <=> Phosphate + H+ + Diisotetradecanoylphosphatidylglycerol (rxn10267, EC 3.1.3.27)
Consumed in:
- 0.01816 phosphatidylethanolamine ditetradecanoyl + 0.07327 phosphatidylethanolamine dihexadecanoyl + 0.02483 phosphatidylethanolamine dioctadecanoyl + 0.005699 Phosphatidylglycerol ditetradecanoyl + 0.02308 Phosphatidylglycerol dihexadecanoyl + 0.007846 Phosphatidylglycerol dioctadecanoyl + 0.05369 Diisoheptadecanoylphosphatidylethanolamine + 0.1262 Dianteisoheptadecanoylphosphatidylethanolamine + 0.008684 Diisotetradecanoylphosphatidylethanolamine + 0.1459 Diisopentadecanoylphosphatidylethanolamine + 0.2473 Dianteisopentadecanoylphosphatidylethanolamine + 0.0341 Diisohexadecanoylphosphatidylethanolamine + 0.008709 Triglucosyl-1,2 dipalmitoylglycerol + 0.002095 Triglucosyl-1,2 dimyristoylglycerol + 0.003029 Triglucosyl-1,2 distearoylglycerol + 0.006468 Triglucosyl-1,2 diisoheptadecanoylglycerol + 0.0152 Triglucosyl-1,2 dianteisoheptadecanoylglycerol + 0.001002 Triglucosyl-1,2 diisotetradecanoylglycerol + 0.0171 Triglucosyl-1,2 diisopentadecanoylglycerol + 0.02897 Triglucosyl-1,2 dianteisopentadecanoylglycerol + 0.004053 Triglucosyl-1,2 diisohexadecanoylglycerol + 0.01694 Diisoheptadecanoylphosphatidylglycerol + 0.03982 Dianteisoheptadecanoylphosphatidylglycerol + 0.002726 Diisotetradecanoylphosphatidylglycerol + 0.04589 Diisopentadecanoylphosphatidylglycerol + 0.07776 Dianteisopentadecanoylphosphatidylglycerol + 0.01074 Diisohexadecanoylphosphatidylglycerol + 0.01447 Diglucosyl-1,2 dipalmitoylglycerol + 0.003517 Diglucosyl-1,2 dimyristoylglycerol + 0.004989 Diglucosyl-1,2 distearoylglycerol + 0.0107 Diglucosyl-1,2 diisoheptadecanoylglycerol + 0.02515 Diglucosyl-1,2 dianteisoheptadecanoylglycerol + 0.001682 Diglucosyl-1,2 diisotetradecanoylglycerol + 0.02855 Diglucosyl-1,2 diisopentadecanoylglycerol + 0.04838 Diglucosyl-1,2 dianteisopentadecanoylglycerol + 0.006735 Diglucosyl-1,2 diisohexadecanoylglycerol + 0.01119 Monoglucosyl-1,2 dipalmitoylglycerol + 0.00276 Monoglucosyl-1,2 dimyristoylglycerol + 0.003807 Monoglucosyl-1,2 distearoylglycerol + 0.008216 Monoglucosyl-1,2 diisoheptadecanoylglycerol + 0.01931 Monoglucosyl-1,2 dianteisoheptadecanoylglycerol + 0.00132 Monoglucosyl-1,2 diisotetradecanoylglycerol + 0.02224 Monoglucosyl-1,2 diisopentadecanoylglycerol + 0.03768 Monoglucosyl-1,2 dianteisopentadecanoylglycerol + 0.005208 Monoglucosyl-1,2 diisohexadecanoylglycerol + 0.002845 Palmitoyllysylphophatidylglycerol + 0.0006934 Myristoyllysylphophatidylglycerol + 0.0009777 Stearoyllysylphophatidylglycerol + 0.0021 Isoheptadecanoyllysylphophatidylglycerol + 0.004935 Anteisoheptadecanoyllysylphophatidylglycerol + 0.0003316 Isotetradecanoyllysylphophatidylglycerol + 0.005621 Isopentadecanoyllysylphophatidylglycerol + 0.009523 Anteisopentadecanoyllysylphophatidylglycerol + 0.001324 Isohexadecanoyllysylphophatidylglycerol + 0.0005977 Palmitoylcardiolipin (B. subtilis) + 0.0001484 Myristoylcardiolipin (B. subtilis) + 0.0002022 Stearoylcardiolipin (B. subtilis) + 0.0004375 Isoheptadecanoylcardiolipin (B. subtilis) + 0.001028 Anteisoheptadecanoylcardiolipin (B. subtilis) + 0.001192 Isopentadecanoylcardiolipin (B. subtilis) + 0.002019 Anteisopentadecanoylcardiolipin (B. subtilis) + 0.0002781 Isohexadecanoylcardiolipin (B. subtilis) <=> Lipid composition of B. subtilis (rxn10201)
- ATP + L-Lysine + Diisotetradecanoylphosphatidylglycerol <=> PPi + AMP + Isotetradecanoyllysylphophatidylglycerol (rxn10330)
- 2 Diisotetradecanoylphosphatidylglycerol <=> Glycerol + Isotetradecanoylcardiolipin (B. subtilis) (rxn10339)
- 6.06e-05 phosphatidylethanolamine ditetradecanoyl + 5.57e-05 phosphatidylethanolamine dihexadecanoyl + 5.15e-05 phosphatidylethanolamine dioctadecanoyl + 5.78e-05 Phosphatidylglycerol ditetradecanoyl + 5.33e-05 Phosphatidylglycerol dihexadecanoyl + 4.95e-05 Phosphatidylglycerol dioctadecanoyl + 5.35e-05 Diisoheptadecanoylphosphatidylethanolamine + 5.35e-05 Dianteisoheptadecanoylphosphatidylethanolamine + 6.06e-05 Diisotetradecanoylphosphatidylethanolamine + 5.8e-05 Diisopentadecanoylphosphatidylethanolamine + 5.8e-05 Dianteisopentadecanoylphosphatidylethanolamine + 5.57e-05 Diisohexadecanoylphosphatidylethanolamine + 5.14e-05 Diisoheptadecanoylphosphatidylglycerol + 5.14e-05 Dianteisoheptadecanoylphosphatidylglycerol + 5.78e-05 Diisotetradecanoylphosphatidylglycerol + 5.55e-05 Diisopentadecanoylphosphatidylglycerol + 5.55e-05 Dianteisopentadecanoylphosphatidylglycerol + 5.33e-05 Diisohexadecanoylphosphatidylglycerol + 2.85e-05 Palmitoylcardiolipin (B. subtilis) + 3.11e-05 Myristoylcardiolipin (B. subtilis) + 2.63e-05 Stearoylcardiolipin (B. subtilis) + 2.74e-05 Isoheptadecanoylcardiolipin (B. subtilis) + 2.74e-05 Anteisoheptadecanoylcardiolipin (B. subtilis) + 2.97e-05 Isopentadecanoylcardiolipin (B. subtilis) + 2.97e-05 Anteisopentadecanoylcardiolipin (B. subtilis) + 2.85e-05 Isohexadecanoylcardiolipin (B. subtilis) <=> Generic lipid content (rxn11921)
- 0.0003338 Diisoheptadecanoylphosphatidylglycerol + 0.0003759 Diisotetradecanoylphosphatidylglycerol + 0.0003608 Diisopentadecanoylphosphatidylglycerol + 0.0003467 Diisohexadecanoylphosphatidylglycerol <=> Isobranched phosphatidylglycerol (rxn12469)
- 0.0115188 Phosphatidylglycerol ditetradecanoyl + 0.0466491 Phosphatidylglycerol dihexadecanoyl + 0.0158583 Phosphatidylglycerol dioctadecanoyl + 0.0176025 Triglucosyl-1,2 dipalmitoylglycerol + 0.00423439 Triglucosyl-1,2 dimyristoylglycerol + 0.00612218 Triglucosyl-1,2 distearoylglycerol + 0.0130731 Triglucosyl-1,2 diisoheptadecanoylglycerol + 0.0307221 Triglucosyl-1,2 dianteisoheptadecanoylglycerol + 0.00202523 Triglucosyl-1,2 diisotetradecanoylglycerol + 0.0345623 Triglucosyl-1,2 diisopentadecanoylglycerol + 0.0585539 Triglucosyl-1,2 dianteisopentadecanoylglycerol + 0.00819188 Triglucosyl-1,2 diisohexadecanoylglycerol + 0.0342389 Diisoheptadecanoylphosphatidylglycerol + 0.0804838 Dianteisoheptadecanoylphosphatidylglycerol + 0.00550976 Diisotetradecanoylphosphatidylglycerol + 0.0927524 Diisopentadecanoylphosphatidylglycerol + 0.157168 Dianteisopentadecanoylphosphatidylglycerol + 0.0217076 Diisohexadecanoylphosphatidylglycerol + 0.0292466 Diglucosyl-1,2 dipalmitoylglycerol + 0.00710852 Diglucosyl-1,2 dimyristoylglycerol + 0.0100837 Diglucosyl-1,2 distearoylglycerol + 0.0216267 Diglucosyl-1,2 diisoheptadecanoylglycerol + 0.0508329 Diglucosyl-1,2 dianteisoheptadecanoylglycerol + 0.00339964 Diglucosyl-1,2 diisotetradecanoylglycerol + 0.057705 Diglucosyl-1,2 diisopentadecanoylglycerol + 0.0977851 Diglucosyl-1,2 dianteisopentadecanoylglycerol + 0.0136127 Diglucosyl-1,2 diisohexadecanoylglycerol + 0.0226171 Monoglucosyl-1,2 dipalmitoylglycerol + 0.00557848 Monoglucosyl-1,2 dimyristoylglycerol + 0.00769467 Monoglucosyl-1,2 distearoylglycerol + 0.0166061 Monoglucosyl-1,2 diisoheptadecanoylglycerol + 0.0390292 Monoglucosyl-1,2 dianteisoheptadecanoylglycerol + 0.00266797 Monoglucosyl-1,2 diisotetradecanoylglycerol + 0.0449513 Monoglucosyl-1,2 diisopentadecanoylglycerol + 0.0761584 Monoglucosyl-1,2 dianteisopentadecanoylglycerol + 0.0105264 Monoglucosyl-1,2 diisohexadecanoylglycerol + 0.00575028 Palmitoyllysylphophatidylglycerol + 0.00140149 Myristoyllysylphophatidylglycerol + 0.00197612 Stearoyllysylphophatidylglycerol + 0.0042445 Isoheptadecanoyllysylphophatidylglycerol + 0.00997457 Anteisoheptadecanoyllysylphophatidylglycerol + 0.000670226 Isotetradecanoyllysylphophatidylglycerol + 0.0113611 Isopentadecanoyllysylphophatidylglycerol + 0.0192478 Anteisopentadecanoyllysylphophatidylglycerol + 0.00267606 Isohexadecanoyllysylphophatidylglycerol + 0.00120806 Palmitoylcardiolipin (B. subtilis) + 0.000299945 Myristoylcardiolipin (B. subtilis) + 0.000408685 Stearoylcardiolipin (B. subtilis) + 0.00088427 Isoheptadecanoylcardiolipin (B. subtilis) + 0.00207778 Anteisoheptadecanoylcardiolipin (B. subtilis) + 0.00240926 Isopentadecanoylcardiolipin (B. subtilis) + 0.00408078 Anteisopentadecanoylcardiolipin (B. subtilis) + 0.000562093 Isohexadecanoylcardiolipin (B. subtilis) <=> Lipid composition of B. subtilis (rxn13568)